Pathway figure: All roads lead to DSBs
Paper: Revisiting the BRCA-pathway through the lens of replication gap suppression. Sharon B. Cantor. DNA Repair (Amst). ;107:103209-103209. PMC9049047, F1
Text mining of the figure suggests these Homo sapiens genes: BRCA1, RAD51, BRCA2
Text mining of the figure suggests these Mus musculus genes: Brca1, Rad51, Brca2

Caption: Model that genotoxins inducing diverse lesions (i.e. crosslinks, trapped PARP or Topo complexes) ultimately convert during DNA replication into DSBs requiring BRCA-RAD51 pathway for resistance.
